Macrophages in aseptic loosening: Characteristics, functions, and mechanisms
Macrophages in aseptic loosening: Characteristics, functions, and mechanisms. Yehao Cong, et al. Front Immunol. 2023;14:1122057. PMC10030580, F2

Polarization-related signaling transduction in macrophages. The binding of growth factors or cytokines to their receptors activates STATs through JAKs or PI3K/AKT pathway signaling. Activated TLRs and IL-1βR trigger downstream signaling, including the NF-κB and the MAPK signaling pathways. Several transcription factors, such as AP-1, STATs, and p65, are regulated by the upstream signaling pathways and further promote the assembly of NLRP3 inflammasome. Then, the activated NLRP3 inflammasome promotes the maturation of pro-IL-1β and pro-IL-18. ASC, apoptosis-associated speck-like protein containing a CARD; IFN, interferon; IL, interleukin; LPS, lipopolysaccharide; IRAK, Interleukin-1 receptor-associated kinase; LTA, lipoteichoic acid; MyD88, myeloid differentiation primary response protein 88; NLRP3 NOD-like receptor family pyrin domain containing 3; PAMPs, pathogen-associated molecular patterns; RTK, Receptor Tyrosine Kinases; STATs, signal transducers and activators of transcription; TLR, toll-like receptor; TNF-α, tumor necrosis factor-alpha; TRIF, TIR-domain-containing adapter-inducing interferon-beta.

Possible Homo sapiens genes, matched automatically to the figure's text: MTOR, LTA, MYD88, TRAF6, TAB2, TAB3, IL1B, NLRP3
